CEBPG (CCAAT enhancer binding protein gamma)
Homo sapiens, OmniPath curated transcription factor targets

Targets, with the resources that list them (3):
- HBB (hemoglobin subunit beta): CollecTRI, DoRothEA, ExTRI, TRRUST; PMID 15833715
- SFTPD (surfactant protein D): CollecTRI, DoRothEA, DoRothEA-A, ExTRI, RegNetwork, SIGNOR, TRED, TRRUST; PMID 11596110, 11912209
- SLCO1B3 (solute carrier organic anion transporter family member 1B3): CollecTRI, ExTRI, NTNU.Curated, SIGNOR; PMID 15322262
